# Monoamide of dicarboxylate
KEGG compound C04131
Also called: Monoamide of dicarboxylic acid

[Properties]
* Formula: C2H3NO3(CH2)n

[Reactions]
* Monoamide of dicarboxylate + H2O <=> Dicarboxylate + Ammonia (R03804, EC 3.5.1.3)

[Comment]
* Generic compound in reaction hierarchy

[Cross-references]
* PubChem: 6817
* ChEBI: 35735
